Organism: Homo sapiens
Source: DisGeNet, disease

Members (4):
- ACHE, BCHE, PEPD, PON1

Category: Organophosphorus Poisoning